Organism: Homo sapiens

Regulation collected from pathway and interaction resources:
- EPX (Eosinophil peroxidase) activates [this gene product] [SIGNOR; PMID 18694936]
- SPI1 (Transcription factor PU.1) acts on [this gene product] [SPIKE; PMID 9490699]
- GATA1 (Erythroid transcription factor) induces transcription of [this gene product] [HTRI, HTRIdb, DoRothEA confidence D; PMID 19279013]
- GATA2 (Endothelial transcription factor GATA-2) induces transcription of [this gene product] [HTRI, HTRIdb, Pavlidis2021, DoRothEA confidence D; PMID 19279013]
- HNF4A (Hepatocyte nuclear factor 4-alpha) induces transcription of [this gene product] [DoRothEA-A, ExTRI, HTRI, HTRIdb, NTNU.Curated, PAZAR, TRRUST, DoRothEA confidence A; PMID 19115260]
- SPI1 (Transcription factor PU.1) induces transcription of [this gene product] [ARACNe-GTEx, DoRothEA-A, ExTRI, HTRI, HTRIdb, PAZAR, RegNetwork, TRED, TRRUST, DoRothEA confidence A; PMID 9490699]
- Transcription factors without a cited paper, each regulates transcription of [this gene product]: CEBPA [PAZAR, RegNetwork, TRED, DoRothEA confidence A]

Intercellular roles and location: ecm, extracellular, intracellular, secreted

Target: RNASE2
Identifier: P10153
Protein name: Non-secretory ribonuclease